Isocitrate dehydrogenases
Class: enzyme

Members:
- isocitrate dehydrogenase (NADP(+)) 1: IDH1 (isocitrate dehydrogenase (NADP(+)) 1)
- isocitrate dehydrogenase (NADP(+)) 2: IDH2 (isocitrate dehydrogenase (NADP(+)) 2)